RELA: innate immunity interactions
Curated in InnateDB. Organism: Homo sapiens.

BRD4 physically associates with RELA (physical association). anti bait coimmunoprecipitation, epithelial cell, bronchial epithelial cell line, PMID 24761865
IL33 physically associates with RELA promoter (physical association). chromatin immunoprecipitation assay, endothelial cell, umbilical vein endothelial cell line, PMID 22708120
Il1a physically associates with RELA (physical association). anti tag coimmunoprecipitation, epithelial cell, embryonic kidney cell line, PMID 21734074
Il33 physically associates with RELA (physical association). anti tag coimmunoprecipitation, epithelial cell, embryonic kidney cell line, PMID 21734074
KEAP1 physically associates with RELA (physical association). coimmunoprecipitation, epithelial cell, embryonic kidney cell line, PMID 21988832
KLF6 physically associates with RELA (physical association). anti bait coimmunoprecipitation, epithelial cell, embryonic kidney cell line, PMID 24634218
LMO2 physically associates with RELA (physical association). pull down, epithelial cell, embryonic kidney cell line, PMID 21988832
MAPK10 physically associates with RELA (physical association). coimmunoprecipitation, epithelial cell, embryonic kidney cell line, PMID 21988832
MMP3 physically associates with RELA (physical association). anti tag coimmunoprecipitation, epithelial cell, embryonic kidney cell line, PMID 24416274
NFAT5 physically associates with RELA (physical association). anti bait coimmunoprecipitation, hepatocyte, hepatoma cell line, PMID 20685965
NFKBIZ physically associates with RELA (physical association). anti bait coimmunoprecipitation, natural killer cell, peripheral blood mononuclear cell, PMID 21224476
PHF11 physically associates with RELA (physical association). anti tag coimmunoprecipitation, T cell, cytotoxic T-lymphocyte cell line, PMID 18405956
RELA and NFKB1 physically associate with NFKB2 (physical association; NFKB1 DNA, NFKB2 DNA). anti bait coimmunoprecipitation, monocyte, peripheral blood mononuclear cell, PMID 25225662
RELA physically associates with BAG1 (physical association). anti bait coimmunoprecipitation, epithelial cell, colorectal cancer cell line, PMID 21963853
RELA physically associates with BCL3 promoter (physical association). chromatin immunoprecipitation assay, lymphocyte, T-lymphocyte cell line, PMID 25089799
RELA physically associates with BIRC3 promoter (physical association; BIRC3 DNA). chromatin immunoprecipitation assay, epithelial cell, medullary breast carcinoma cell, PMID 20102612
RELA physically associates with BIRC3 promoter (physical association; BIRC3 DNA). chromatin immunoprecipitation assay, glioblastoma cell line, PMID 21279667
RELA physically associates with CCL11 promoter (physical association; CCL11 DNA). chromatin immunoprecipitation assay, smooth muscle cell, aorta smooth muscle cell line, PMID 15531761
RELA physically associates with CCL11 promoter (physical association; CCL11 DNA). electrophoretic mobility supershift assay, epithelial cell, bronchial epithelial cell line, PMID 10586089
RELA physically associates with CCL2 promoter (physical association; CCL2 RNA). chromatin immunoprecipitation assay, dendritic cell, peripheral blood mononuclear cell, PMID 24135266
RELA physically associates with CCL2 promoter (physical association; CCL2 RNA). chromatin immunoprecipitation assay, epithelial cell, colorectal cancer cell line, PMID 24634218
RELA physically associates with CD44 promoter (physical association; CD44 DNA). chromatin immunoprecipitation assay, lymphoma cell line, PMID 12208876
RELA physically associates with CHUK promoter (physical association; CHUK DNA). chromatin immunoprecipitation assay, epithelial cell, intestinal epithelium, PMID 24129565
RELA physically associates with CXCL2 promoter (physical association; CXCL2 DNA). chromatin immunoprecipitation assay, epithelial cell, colorectal cancer cell line, PMID 24634218
RELA physically associates with DUOX2 promoter (physical association; DUOX2 DNA). chromatin immunoprecipitation assay, epithelial cell of pancreas, pancreatic adenocarcinoma cell line, PMID 23296709
RELA physically associates with IL2 promoter (physical association; IL2 DNA). chromatin immunoprecipitation assay, T cell, T-lymphocyte cell line, PMID 17056544
RELA physically associates with IL4 promoter (physical association; IL4 DNA). chromatin immunoprecipitation assay, CD4-positive, alpha-beta T cell, umbilical cord, PMID 21989417
RELA physically associates with IL6 promoter (physical association; IL6 DNA). chromatin immunoprecipitation assay, epithelial cell, bronchial epithelial cell line, PMID 24761865
RELA physically associates with IL6 promoter (physical association; IL6 DNA). chromatin immunoprecipitation assay, epithelial cell, intestinal epithelium, PMID 24129565
RELA physically associates with IL8 promoter (physical association; IL8 DNA). chromatin immunoprecipitation assay, epithelial cell, bronchial epithelial cell line, PMID 24761865
RELA physically associates with IL8 promoter (physical association; IL8 DNA). chromatin immunoprecipitation assay, epithelial cell, colorectal cancer cell line, PMID 24634218
RELA physically associates with IL8 promoter (physical association; IL8 DNA). chromatin immunoprecipitation assay, epithelial cell, intestinal epithelium, PMID 24129565
RELA physically associates with IL8 promoter (physical association; IL8 DNA). chromatin immunoprecipitation assay, smooth muscle cell, aorta smooth muscle cell line, PMID 15531761
RELA physically associates with MDM2 promoter (physical association; MDM2 DNA). chromatin immunoprecipitation assay, T cell, T-lymphoma cell line, PMID 15155458
RELA physically associates with MMP9 promoter (physical association; MMP9 DNA). chromatin immunoprecipitation assay, duct epithelial cell, cholangiocarcinoma cell line, PMID 25217963
RELA physically associates with MMP9 promoter (physical association; MMP9 DNA). chromatin immunoprecipitation assay, epithelial cell, connective tissue, PMID 22879913
RELA physically associates with NFKB1 gene (physical association; NFKB1 DNA). chromatin immunoprecipitation assay, epithelial cell, middle ear, PMID 24368180
RELA physically associates with NFKB2 gene (physical association; NFKB2 DNA). chromatin immunoprecipitation assay, epithelial cell, middle ear, PMID 24368180
RELA physically associates with NFKBIA (physical association; NFKBIA DNA). anti bait coimmunoprecipitation, bronchial smooth muscle cell, bronchus, PMID 21719482
RELA physically associates with NFKBIA promoter (physical association; NFKBIA DNA). chromatin immunoprecipitation assay, epithelial cell, colorectal cancer cell line, PMID 24634218
RELA physically associates with NFKBIA promoter (physical association; NFKBIA DNA). chromatin immunoprecipitation assay, lymphoma cell line, PMID 12208876
RELA physically associates with NR3C1 (physical association). anti bait coimmunoprecipitation, epithelial cell of lung, lung adenocarcinoma cell line, PMID 23871663
RELA physically associates with PLA2G4C promoter (physical association; PLA2G4C DNA). chromatin immunoprecipitation assay, bronchial epithelial cell line, PMID 22082005
RELA physically associates with PML (physical association). anti bait coimmunoprecipitation, T cell, T-lymphocyte cell line, PMID 12540841
RELA physically associates with PPARGC1A (physical association). anti bait coimmunoprecipitation, myofibroblast cell, heart ventricle, PMID 20211864
RELA physically associates with REL (physical association). anti bait coimmunoprecipitation, macrophage, spleen, PMID 23195252
RELA physically associates with SIRT1 (physical association). anti bait coimmunoprecipitation, duct epithelial cell, cholangiocarcinoma cell line, PMID 25217963
RELA physically associates with SLC2A5 promoter (physical association; SLC2A5 DNA). chromatin immunoprecipitation assay, lymphoma cell line, PMID 12208876
RELA physically associates with STAT5A promoter (physical association). chromatin immunoprecipitation assay, lymphoma cell line, PMID 12208876
RELA physically associates with TFPI2 promoter (physical association; TFPI2 DNA). chromatin immunoprecipitation assay, lymphoma cell line, PMID 12208876
RELA physically associates with TNF promoter (physical association; TNF DNA). chromatin immunoprecipitation assay, macrophage, spleen, PMID 23195252
RELA physically associates with TPMT promoter (physical association; TPMT DNA). chromatin immunoprecipitation assay, lymphoma cell line, PMID 12208876
RELA physically associates with TSLP promoter (physical association; TSLP DNA). electrophoretic mobility shift assay, epithelial cell of lung, lund adenocarcinoma cell line, PMID 17213320
RELA physically associates with TSLP promoter (physical association; TSLP DNA). electrophoretic mobility supershift assay, epithelial cell, colorectal adenocarcinoma cell line, PMID 23310954
RELA physically associates with the BCL10 promoter (physical association). antisense oligonucleotides, epithelial cell, colonic mucosa, PMID 22579587
RELA physically associates with the BCL10 promoter (physical association). chromatin immunoprecipitation assay, epithelial cell, colonic mucosa, PMID 22579587
RNF2 (RING1B) physically associates with RELA (physical association). anti bait coimmunoprecipitation, epithelial cell, prostate gland, PMID 24457600
SUZ12 physically associates with RELA (physical association). anti bait coimmunoprecipitation, epithelial cell, prostate gland, PMID 24457600
TP53 physically associates with RELA (physical association). anti bait coimmunoprecipitation, T cell, leukemia cell line, PMID 15155458
ZFP64 physically associates with RELA (P65) (physical association). coimmunoprecipitation, epithelial cell, embryonic kidney cell line, PMID 23857586